Dedicator of cytokinesis protein 5 (gene DOCK5, UniProt Q9H7D0, HMDBP08356, locus 8p21.2)

Organism: Homo sapiens
Location: Cytoplasm
General function: Involved in binding
Specific function: Guanine nucleotide exchange factor (GEF) for Rho and Rac. GEF proteins activate small GTPases by exchanging bound GDP for free GTP
Domains: SH3_1 (PF00018), Ded_cyto (PF06920)

Associated metabolites:
Guanosine triphosphate; Guanosine diphosphate; Guanosine monophosphate

Gene Ontology:
Function: binding; nucleotide binding; protein binding; purine nucleotide binding; enzyme regulator activity; guanyl nucleotide binding; guanyl ribonucleotide binding; gtp binding; nucleoside-triphosphatase regulator activity; gtpase regulator activity; guanyl-nucleotide exchange factor activity; enzyme binding; gtpase binding

References:
PMID 14702039, PMID 15489334, PMID 19608861, PMID 18669648, PMID 19690332, PMID 18691976, PMID 19369195, PMID 17974005, PMID 16421571, PMID 12432077